Relations of Homo sapiens PKN2 in Comparative Toxicogenomics Database, through Pathway Commons
Gene-to-gene relations here were derived automatically, often by joining two papers through a shared chemical. They need not mean that one gene acts on the other.

PKN2 has its state changed by AQP7 [PMID 11972053, 32406909]; AQP9 [PMID 11972053, 19341753, 32406909]; AS3MT [PMID 28537708, 32406909]; CTSL [PMID 23968587, 32406909]; GSTO1 [PMID 16930657, 32406909]; PNP [PMID 12928150, 19248796, 32406909]; SLCO1B1 [PMID 16479312, 32406909].
PKN2 is affected by (-)-epigallocatechin 3-gallate [PMID 22079256]; 2,3,7,8-tetrachlorodibenzodioxine [PMID 21570461, 22298810]; Copper [PMID 30911355]; Delta(9)-tetrahydrocannabinol [PMID 16597638]; FR900359 [PMID 37730182]; Glyphosate [PMID 31295307]; Nicotine [PMID 16949557]; Resveratrol [PMID 18089832]; Selenium [PMID 19244175]; Vitamin E [PMID 19244175]; Y-27632 [PMID 10998351]; aflatoxin B1 [PMID 27153756]; all-trans-retinoic acid [PMID 33167477]; aristolochic acid A [PMID 33212167]; arsenite(3-) [PMID 22959463, 32406909]; benzo[a]pyrene diol epoxide I [PMID 19150397]; cadmium dichloride [PMID 26472689]; caffeine [PMID 35688186]; chelator [PMID 30911355]; copper(II) sulfate [PMID 19549813]; coumarin [PMID 35688186]; fasudil [PMID 10998351]; folic acid [PMID 21867686, 25629700]; ivermectin [PMID 32959892]; methyl methanesulfonate [PMID 23649840].
PKN2 is affected by potassium chromate [PMID 22079256]; quercetin [PMID 35688186]; temozolomide [PMID 31758290]; valproic acid [PMID 23179753].
PKN2 is in a complex with G3BP1.